# CG2852, CG2852 gene product from transcript CG2852-RD (Drosophila melanogaster)

Lipid-related gene in the LIPID MAPS Proteome Database (LMP009093). Gene ID 37591. UniProt Q9W227.

Synonyms: Dmel\CG2852
Map Location: 58F3-58F3
Catalytic Activity: Peptidylproline (omega=180) = peptidylproline (omega=0). {ECO:0000256 RuleBase:RU000493, ECO:0000256 SAAS:SAAS00020681}.
Function: PPIases accelerate the folding of proteins.
Function: PPIases accelerate the folding of proteins. It catalyzes the cis-trans isomerization of proline imidic peptide bonds in oligopeptides.
Similarity: Belongs to the cyclophilin-type PPIase family.
Similarity: Contains 1 PPIase cyclophilin-type domain.
Similarity: Contains PPIase cyclophilin-type domain.
GO function: peptidyl-prolyl cis-trans isomerase activity (IEA)
GO process: multicellular organism reproduction (IEP); protein folding (IEA)
GO component: endomembrane system (IDA); extracellular region (IDA); extracellular space (IDA); lipid particle (IDA); microtubule associated complex (IDA)
Domains: Cyclophilin-like domain; Cyclophilin-type peptidyl-prolyl cis-trans isomerase; Cyclophilin-type peptidyl-prolyl cis-trans isomerase domain; Cyclophilin-type peptidyl-prolyl cis-trans isomerase, conserved site